PhnR regulon
Pseudomonas aeruginosa PAO1, RegPrecise 3

Biological process: Phosphonate utilization; 2-aminoethylphosphonate utilization
Regulator family: GntR/Others
Regulator locus tag: PA2802, PA3249, PA1142
Regulog: PhnR - Pseudomonadaceae
Regulator type: Transcription factor
Regulation mode: repressor
Size: 14 genes in 6 operons
Method: comparative genomics reconstruction; positions are relative to the first gene's start codon

Regulated operons:
Operon phnR
  Sites: TGGTCTAGATCA at -282 (score 4.7); TGGACTAGACCA at -27 (score 5.4)
  phnR (PA3249): 2-aminoethylphosphonate uptake and metabolism regulator, GntR family
Operon phnS-PF01663-phnU-phnV-phnT-COG0560
  Sites: TGGTCTAGTCCA at -348 (score 5.3); TGATCTAGACCA at -93 (score 5.4)
  phnS (PA3250): 2-aminoethylphosphonate ABC transporter, periplasmic binding component (TC 3.A.1.9.1)
  PF01663 (PA3251): type I phosphodiesterase
  phnU (PA3252): 2-aminoethylphosphonate ABC transporter, permease protein I (TC 3.A.1.9.1)
  phnV (PA3253): 2-aminoethylphosphonate ABC transporter, permease protein II (TC 3.A.1.9.1)
  phnT (PA3254): 2-aminoethylphosphonate ABC transporter, ATP-binding protein (TC 3.A.1.9.1)
  COG0560 (PA3255): Phosphoserine phosphatase (EC 3.1.3.3)
Operon phnR3
  Site: TGGTCTAGGCCA at -114 (score 4.8)
  phnR3 (PA2802): 2-aminoethylphosphonate uptake and metabolism regulator, GntR family
Operon phnX-COG4341
  Site: TGGCCTAGACCA at -31 (score 5.3)
  phnX (PA2803): Phosphonoacetaldehyde hydrolase (EC 3.11.1.1)
  COG4341 (PA2804): COG4341: Predicted HD phosphohydrolase
Operon PA1144-COG0560-phnR2
  Sites: TGGTCTAGACCA at -263 (score 5.4); TGGCCTAGACCA at -84 (score 5.3)
  PA1144: probable MFS transporter
  COG0560 (PA1143): Phosphoserine phosphatase (EC 3.1.3.3)
  phnR2 (PA1142): 2-aminoethylphosphonate uptake and metabolism regulator, GntR family
Operon COG0560
  Site: TGGACGAGACCA at -50 (score 4.7)
  COG0560 (PA3255): Phosphoserine phosphatase (EC 3.1.3.3)
